Natural killer cell cytotoxicity (NKCC)
The impact of ageing on natural killer cell function and potential consequences for health in older adults. Jon Hazeldine, et al. Ageing Res Rev. 2013 Sep;12(4):1069-1078. PMC4147963, Fig. 1

Mechanisms of natural killer cell cytotoxicity (NKCC). NK cells directly eliminate transformed cells through one of two contact-dependent mechanisms. (A) The granule exocytosis pathway. Following target cell recognition and activation, NK cells secrete an array of lytic effector molecules into the immunological synapse. These molecules include the pore-forming protein perforin and a family of serine proteases termed granzymes. Binding of these proteins to the target cell surface triggers their uptake into endosomes, which are subsequently lysed by perforin, resulting in the release of apoptosis-inducing granzymes into the cytoplasm (). Shown in the figure are the 3 pathways by which granzyme B mediates target cell death. (1) As an aspase, granzyme B cleaves and directly activates effector caspases (e.g. caspases 3 and 7), which subsequently induce target cell apoptosis by degrading proteins involved in DNA repair (e.g. poly ADP ribose polymerase (PARP)) and activating the endonuclease caspase-activated DNase (CAD) by degrading its inhibitory binding partner, inhibitor of caspase-activated DNase (iCAD). (2) As well as activating caspases 3 and 7 directly, granzyme B can indirectly activate these proteases by cleaving the BH-3 family protein BH3-interacting domain (BID) death agonist into its truncated form (tBID). tBID translocates to the mitochondria, where it induces permeabilisation, leading to the release of cytochrome c. The presence of cytochrome c along with other pro-apoptotic proteins in the target cell cytosol results in the activation of the initiator caspase, caspase 9, which mediates cell death by cleaving and activating caspases 3 and 7. (3) In addition to inducing caspase-dependent target cell death, granzyme B can trigger caspase-independent cell death by directly cleaving proteins involved in DNA repair and maintenance. These proteins include PARP, inhibitor of caspase-activated DNase (iCAD) and the nuclear protein lamin B. (B) Death receptor ligation. Activated NK cells express on their surface Fas ligand (FASL) and TNF-related apoptotic inducing ligand (TRAIL), which bind their cognate receptors, Fas and TRAIL-R respectively on the target cell surface. Ligand binding leads to receptor oligomerisation and the recruitment of the cytosolic adaptor protein Fas-associated protein with death domain (FADD) along with the initiator caspases, pro-caspase 8 and 10 to the target cell membrane. Formation of this complex, referred to as the death-induced signalling complex (DISC), triggers the activation of caspases 8 and 10, which subsequently induce apoptosis by activating caspase 3 either directly via cleavage or indirectly by generating tBID, which leads to cell death by driving mitochondrial permeabilisation, cytochrome c release and caspase 3 activation.

Possible Homo sapiens genes, matched automatically to the figure's text: BID, FAS, FADD, CAD
